hypothetical protein (PA0118)

Organism: Pseudomonas aeruginosa PAO1
Location: Unknown
Specific function: protein disulfide oxidoreductase activity

Gene Ontology
Function: protein disulfide oxidoreductase activity